phosphoenolpyruvate 2,3-phosphonomutase
KEGG reaction R00661

Equation:
Phosphoenolpyruvate <=> 3-Phosphonopyruvate

Compounds:
- Phosphoenolpyruvate (C00074, C3H5O6P)
- 3-Phosphonopyruvate (C02798, C3H5O6P)

Substrate-product pairs:
- Phosphoenolpyruvate / 3-Phosphonopyruvate (RC02792)

Pathways:
- Phosphonate and phosphinate metabolism (map00440)
- Biosynthesis of various secondary metabolites - part 2 (map00998)
- Metabolic pathways (map01100)
- Biosynthesis of secondary metabolites (map01110)
- Microbial metabolism in diverse environments (map01120)

Modules:
- Fosfomycin biosynthesis, phosphoenolpyruvate => fosfomycin (M00903)

Enzymes:
- phosphoenolpyruvate mutase (EC 5.4.2.9)

Orthologs:
- phosphoenolpyruvate phosphomutase (pepM, K01841)
- phosphoenolpyruvate phosphomutase / 2-hydroxyethylphosphonate cytidylyltransferase (fom1, K23999)

Cross-references:
- RHEA: 17016
